a 3-methyl fatty acyl-CoA (cpd41241) in ModelSEED biochemistry

formula C25H37N7O17P3RS, charge -4; SMILES *C(C)CC(=O)SCCNC(=O)CCNC(=O)[C@H](O)C(C)(C)COP(=O)([O-])OP(=O)([O-])OC[C@H]1O[C@@H](n2cnc3c(N)ncnc32)[C@H](O)[C@@H]1OP(=O)([O-])[O-]

Synonyms: 3-methyl-branched fatty acyl-CoA(4-)

ChEBI 83968

Formed in:
- ATP + CoA + 3-methyl fatty acid <=> PPi + AMP + a 3-methyl fatty acyl-CoA (rxn51840)
Consumed in:
- O2 + 2-Oxoglutarate + a 3-methyl fatty acyl-CoA <=> CO2 + Succinate + a 2-hydroxy-3-methyl fatty acyl-CoA (rxn51838)